Relations of Homo sapiens PTRH2 in PhosphoSitePlus, through Pathway Commons

PTRH2 has its phosphorylation controlled by PRKD1 [PMID 18703509].